Betaine biosynthesis via choline pathway in Malus domestica (Apple) (Pyrus malus)

Class: Amine and polyamine biosynthesis

Sub-pathway: betaine from betaine aldehyde
Step 1 of 1: Aminoaldehyde dehydrogenase 1, peroxisomal, gene AMADH1, UniProt A0A0E3T552, EC 1.2.1.-, 1.2.1.19
  4-aminobutanal + NAD(+) + H2O => 4-aminobutanoate + NADH + 2 H(+) [RHEA:19105] PMID:26296314
  3-aminopropanal + NAD(+) + H2O => beta-alanine + NADH + 2 H(+) [RHEA:30695] PMID:26296314
  Location: Cytoplasm, cytosol
  Function: Dehydrogenase that catalyzes the oxidation of several aminoaldehydes (PubMed:26296314). Metabolizes and detoxifies aldehyde products of polyamine degradation to non-toxic amino acids (Probable). Catalyzes the oxidation of 4-aminobutanal and 3-aminopropanal to 4-aminobutanoate and beta-alanine, respectively (PubMed:26296314).
  Evidence for the pathway: curator inference
Step 1 of 1: Aminoaldehyde dehydrogenase 2, peroxisomal, gene AMADH2, UniProt A0A0E3T3B5, EC 1.2.1.-, 1.2.1.19
  4-aminobutanal + NAD(+) + H2O => 4-aminobutanoate + NADH + 2 H(+) [RHEA:19105] PMID:26296314
  3-aminopropanal + NAD(+) + H2O => beta-alanine + NADH + 2 H(+) [RHEA:30695] PMID:26296314
  Location: Peroxisome
  Evidence for the pathway: curator inference
